A drug

Properties:
Formula: C4H6O4S2. xTc

Efficacy:
Diagnostic aid, Radioactive agent

The drug described above: Technetium Tc 99m succimer (USP)
KEGG drug D02025
Also called: Technetium (99mTc) dimercaptosuccinic acid (injeciton); DMSA kidney reagent (TN); Nephroscan (TN)

Classification:
Anatomical Therapeutic Chemical (ATC) classification > V VARIOUS > V09 DIAGNOSTIC RADIOPHARMACEUTICALS > V09C RENAL SYSTEM > V09CA Technetium (99mTc) compounds > V09CA02 Technetium (99mTc) succimer
Therapeutic category of drugs in Japan > 4  Agents affecting cellular function > 43  Radioactive drugs > 430  Radioactive drugs > 4300  Radioactive drugs

Comment:
Diagnostic aid (renal function determination)
Therapeutic category: 4300
ATC code: V09CA02
Product: D02025<JP>

Cross-references:
CAS: 65438-08-6
PubChem: 7849087
LigandBox: D02025
